Taurine (part 2 of 2)
Mus musculus, Comparative Toxicogenomics Database, MeSH D013654

- [3-methyladenine co-treated with Taurine] inhibits the reaction [Particulate Matter results in increased leukocyte migration involved in inflammatory response], in Lung (PMID 29078374)
- [3-methyladenine co-treated with Taurine] inhibits the reaction [Vehicle Emissions results in increased leukocyte migration involved in inflammatory response], in Lung (PMID 29078374)
- Taurine promotes the reaction [3-methyladenine inhibits the reaction [1-nitropyrene results in increased leukocyte migration involved in inflammatory response]], in Lung (PMID 29078374)
- Taurine inhibits the reaction [Cadmium Chloride results in increased lipid catabolic process], in Brain (PMID 18548748)
- Taurine inhibits the reaction [[[Paraquat co-treated with Maneb] affects lipid catabolic process] which results in increased abundance of 4-hydroxy-2-nonenal], in Mesencephalon (PMID 29568078)
- 6-chloro-2,3,4,9-tetrahydro-1H-carbazole-1-carboxamide inhibits the reaction [[Taurine results in decreased response to hydrostatic pressure] which results in decreased lipid oxidation], in Heart (PMID 32017914)
- 6-chloro-2,3,4,9-tetrahydro-1H-carbazole-1-carboxamide inhibits the reaction [[[Taurine results in decreased response to hydrostatic pressure] which results in decreased lipid oxidation] which results in decreased abundance of Malondialdehyde], in Heart (PMID 32017914)
- Taurine inhibits the reaction [[[lead acetate results in increased abundance of Lead] which results in increased lipid oxidation] which results in increased abundance of Thiobarbituric Acid Reactive Substances], in Testis (PMID 36484981)
- Taurine inhibits the reaction [[[lead acetate results in increased abundance of Lead] which results in increased lipid oxidation] which results in increased abundance of Thiobarbituric Acid Reactive Substances], in Spermatozoa (PMID 36484981)
- [Taurine results in decreased response to hydrostatic pressure] which results in decreased lipid oxidation, in Heart (PMID 32017914)
- [[Taurine results in decreased response to hydrostatic pressure] which results in decreased lipid oxidation] which results in decreased abundance of Malondialdehyde, in Heart (PMID 32017914)
- [2-chloroethyl ethyl sulfide affects metabolic process] which results in increased abundance of Taurine, in Plasma (PMID 34534560)
- Taurine inhibits the reaction [[Paraquat co-treated with Maneb] results in increased microglial cell activation], in Substantia Nigra, Microglia (PMID 29568078)
- Taurine inhibits the reaction [[lead acetate results in increased abundance of Lead] which results in increased mitochondrial depolarization], in Spermatozoa, Mitochondria (PMID 36484981)
- Taurine inhibits the reaction [arsenite results in increased mitochondrial DNA catabolic process], in Neural Stem Cells, Cell Line, Tumor (PMID 25547999)
- 6-chloro-2,3,4,9-tetrahydro-1H-carbazole-1-carboxamide inhibits the reaction [Taurine results in increased NADH oxidation], in Heart (PMID 32017914)
- Taurine results in increased NADH oxidation, in Heart (PMID 32017914)
- 6-chloro-2,3,4,9-tetrahydro-1H-carbazole-1-carboxamide inhibits the reaction [[Taurine results in decreased response to hydrostatic pressure] which results in increased negative regulation of apoptotic process], in Heart (PMID 32017914)
- [Taurine results in decreased response to hydrostatic pressure] which results in increased negative regulation of apoptotic process, in Heart (PMID 32017914)
- 6-chloro-2,3,4,9-tetrahydro-1H-carbazole-1-carboxamide inhibits the reaction [[Taurine results in decreased response to hydrostatic pressure] which results in increased negative regulation of collagen biosynthetic process], in Heart (PMID 32017914)
- [Taurine results in decreased response to hydrostatic pressure] which results in increased negative regulation of collagen biosynthetic process, in Heart (PMID 32017914)
- Taurine inhibits the reaction [arsenite results in increased negative regulation of mitochondrial membrane potential], in Neural Stem Cells, Cell Line, Tumor (PMID 25547999)
- Taurine inhibits the reaction [manganese chloride results in increased negative regulation of NAD(P)H oxidase activity], in Brain, Mitochondria (PMID 30152904)
- 6-chloro-2,3,4,9-tetrahydro-1H-carbazole-1-carboxamide inhibits the reaction [[Taurine results in decreased response to hydrostatic pressure] which results in increased negative regulation of reactive oxygen species biosynthetic process], in Heart (PMID 32017914)
- [Taurine results in decreased response to hydrostatic pressure] which results in increased negative regulation of reactive oxygen species biosynthetic process, in Heart (PMID 32017914)
- Taurine inhibits the reaction [[Paraquat co-treated with Maneb] results in increased neuron death], in Substantia Nigra, Dopaminergic Neurons (PMID 29568078)
- Taurine inhibits the reaction [[Paraquat co-treated with Maneb] results in increased neuron death], in Embryo, Mammalian, Mesencephalon, Neuroglia, Cells, Cultured (PMID 29568078)
- Taurine inhibits the reaction [Arsenic Trioxide results in decreased norepinephrine biosynthetic process], in Cerebrum (PMID 23392890)
- Taurine inhibits the reaction [Arsenic Trioxide results in decreased norepinephrine biosynthetic process], in Cerebellum (PMID 23392890)
- Taurine inhibits the reaction [[Arsenic Trioxide results in decreased norepinephrine biosynthetic process] which results in decreased abundance of Norepinephrine], in Cerebrum (PMID 23392890)
- Taurine inhibits the reaction [[Arsenic Trioxide results in decreased norepinephrine biosynthetic process] which results in decreased abundance of Norepinephrine], in Cerebellum (PMID 23392890)
- Taurine inhibits the reaction [Arsenic Trioxide results in increased positive regulation of autophagy], in Liver (PMID 30677399)
- 6-chloro-2,3,4,9-tetrahydro-1H-carbazole-1-carboxamide inhibits the reaction [Taurine results in decreased positive regulation of cardiac muscle hypertrophy in response to stress], in Heart (PMID 32017914)
- Taurine results in decreased positive regulation of cardiac muscle hypertrophy in response to stress, in Heart (PMID 32017914)
- Taurine inhibits the reaction [Arsenic Trioxide results in increased positive regulation of collagen biosynthetic process], in Liver (PMID 30677399)
- Taurine inhibits the reaction [arsenite results in increased positive regulation of cytosolic calcium ion concentration], in Neural Stem Cells, Cell Line, Tumor (PMID 25547999)
- Taurine inhibits the reaction [Arsenic Trioxide results in increased positive regulation of hepatic stellate cell activation], in Liver (PMID 30677399)
- Taurine inhibits the reaction [manganese chloride results in increased positive regulation of mitochondrial depolarization], in Brain, Mitochondria (PMID 30152904)
- Taurine inhibits the reaction [DMD gene mutant form results in decreased positive regulation of monoatomic ion transmembrane transport], in Muscle, Skeletal (PMID 26930420)
- Taurine inhibits the reaction [arsenite inhibits the reaction [Tretinoin results in increased positive regulation of neuron differentiation]], in Neural Stem Cells, Cell Line, Tumor (PMID 25547999)
- Taurine inhibits the reaction [arsenite inhibits the reaction [Tretinoin results in increased positive regulation of neuron projection development]], in Neural Stem Cells, Cell Line, Tumor (PMID 25547999)
- Taurine inhibits the reaction [arsenite results in increased positive regulation of reactive oxygen species biosynthetic process], in Neural Stem Cells, Cell Line, Tumor (PMID 25547999)
- Taurine inhibits the reaction [manganese chloride results in increased positive regulation of reactive oxygen species biosynthetic process], in Brain, Mitochondria (PMID 30152904)
- Taurine inhibits the reaction [arsenite results in increased positive regulation of response to endoplasmic reticulum stress], in Neural Stem Cells, Cell Line, Tumor (PMID 25547999)
- Taurine results in decreased positive regulation of superoxide anion generation, in Muscle, Skeletal (PMID 26930420)
- 6-chloro-2,3,4,9-tetrahydro-1H-carbazole-1-carboxamide inhibits the reaction [[Taurine results in decreased response to hydrostatic pressure] which results in increased positive regulation of superoxide dismutase activity], in Heart (PMID 32017914)
- [Taurine results in decreased response to hydrostatic pressure] which results in increased positive regulation of superoxide dismutase activity, in Heart (PMID 32017914)
- Taurine inhibits the reaction [Cadmium Chloride results in increased protein oxidation], in Brain (PMID 18548748)
- Taurine inhibits the reaction [[lead acetate results in increased abundance of Lead] which results in increased protein oxidation], in Testis (PMID 36484981)
- Taurine inhibits the reaction [[lead acetate results in increased abundance of Lead] which results in increased protein oxidation], in Spermatozoa (PMID 36484981)
- Taurine inhibits the reaction [Arsenic Trioxide results in increased pyroptosis], in Liver, Hepatocytes (PMID 30237538)
- ATG7 protein affects the reaction [[Taurine co-treated with 3-methyladenine] inhibits the reaction [1-nitropyrene results in increased reactive oxygen species biosynthetic process]], in Lung (PMID 29078374)
- [Taurine co-treated with 3-methyladenine] inhibits the reaction [1-nitropyrene results in increased reactive oxygen species biosynthetic process], in Lung (PMID 29078374)
- Taurine inhibits the reaction [Cadmium Chloride results in increased reactive oxygen species biosynthetic process], in Brain (PMID 18548748)
- [sodium arsenite affects regulation of bile acid biosynthetic process] which results in increased abundance of Taurine, in Serum (PMID 25367288)
- Taurine inhibits the reaction [DMD gene mutant form results in decreased regulation of cytosolic calcium ion concentration], in Muscle, Skeletal (PMID 26930420)
- [aristolochic acid I affects regulation of primary metabolic process] which results in increased abundance of Taurine, in Testis (PMID 31009690)
- [[bisphenol A co-treated with sodium arsenite] affects regulation of primary metabolic process] which results in increased abundance of Taurine, in Serum (PMID 30208560)
- [sodium arsenite affects regulation of primary metabolic process] which results in increased abundance of Taurine, in Serum (PMID 30208560)
- [diosbulbin B results in increased response to chemical] which results in decreased abundance of Taurine, in Liver (PMID 32148032)
- 6-chloro-2,3,4,9-tetrahydro-1H-carbazole-1-carboxamide inhibits the reaction [Taurine results in decreased response to hydrostatic pressure], in Heart (PMID 32017914)
- 6-chloro-2,3,4,9-tetrahydro-1H-carbazole-1-carboxamide inhibits the reaction [[Taurine results in decreased response to hydrostatic pressure] which results in decreased acetylation of TRP53 protein], in Heart (PMID 32017914)
- 6-chloro-2,3,4,9-tetrahydro-1H-carbazole-1-carboxamide inhibits the reaction [[Taurine results in decreased response to hydrostatic pressure] which results in decreased expression of BAX protein], in Heart (PMID 32017914)
- 6-chloro-2,3,4,9-tetrahydro-1H-carbazole-1-carboxamide inhibits the reaction [[Taurine results in decreased response to hydrostatic pressure] which results in decreased expression of CASP3 protein modified form], in Heart (PMID 32017914)
- 6-chloro-2,3,4,9-tetrahydro-1H-carbazole-1-carboxamide inhibits the reaction [[Taurine results in decreased response to hydrostatic pressure] which results in decreased expression of CASP9 protein modified form], in Heart (PMID 32017914)
- 6-chloro-2,3,4,9-tetrahydro-1H-carbazole-1-carboxamide inhibits the reaction [[Taurine results in decreased response to hydrostatic pressure] which results in decreased expression of NPPB mRNA], in Heart (PMID 32017914)
- 6-chloro-2,3,4,9-tetrahydro-1H-carbazole-1-carboxamide inhibits the reaction [[Taurine results in decreased response to hydrostatic pressure] which results in decreased expression of NPPB protein], in Heart (PMID 32017914)
- 6-chloro-2,3,4,9-tetrahydro-1H-carbazole-1-carboxamide inhibits the reaction [[Taurine results in decreased response to hydrostatic pressure] which results in decreased expression of TGFB1 protein], in Heart (PMID 32017914)
- 6-chloro-2,3,4,9-tetrahydro-1H-carbazole-1-carboxamide inhibits the reaction [[Taurine results in decreased response to hydrostatic pressure] which results in increased expression of BCL2 protein], in Heart (PMID 32017914)
- Taurine results in decreased response to hydrostatic pressure, in Heart (PMID 32017914)
- [Taurine results in decreased response to hydrostatic pressure] which results in decreased acetylation of TRP53 protein, in Heart (PMID 32017914)
- [Taurine results in decreased response to hydrostatic pressure] which results in decreased expression of BAX protein, in Heart (PMID 32017914)
- [Taurine results in decreased response to hydrostatic pressure] which results in decreased expression of CASP3 protein modified form, in Heart (PMID 32017914)
- [Taurine results in decreased response to hydrostatic pressure] which results in decreased expression of CASP9 protein modified form, in Heart (PMID 32017914)
- [Taurine results in decreased response to hydrostatic pressure] which results in decreased expression of NPPB mRNA, in Heart (PMID 32017914)
- [Taurine results in decreased response to hydrostatic pressure] which results in decreased expression of NPPB protein, in Heart (PMID 32017914)
- [Taurine results in decreased response to hydrostatic pressure] which results in decreased expression of TGFB1 protein, in Heart (PMID 32017914)
- [Taurine results in decreased response to hydrostatic pressure] which results in increased expression of BCL2 protein, in Heart (PMID 32017914)
- Taurine inhibits the reaction [Arsenic Trioxide results in decreased serotonin biosynthetic process from tryptophan], in Cerebellum (PMID 23392890)
- Taurine inhibits the reaction [[Arsenic Trioxide results in decreased serotonin biosynthetic process from tryptophan] which results in decreased abundance of Serotonin], in Cerebellum (PMID 23392890)
- Taurine inhibits the reaction [[lead acetate results in increased abundance of Lead] which affects spermatogenesis], in Spermatozoa (PMID 36484981)
- Taurine inhibits the reaction [[lead acetate results in increased abundance of Lead] which results in decreased sperm motility], in Spermatozoa (PMID 36484981)
- Taurine inhibits the reaction [Cadmium Chloride results in increased superoxide anion generation], in Brain (PMID 18548748)
- Taurine inhibits the reaction [[[Paraquat co-treated with Maneb] affects superoxide anion generation] which results in increased abundance of Superoxides], in Microglia, Cell Line (PMID 29568078)
- Taurine inhibits the reaction [Cadmium Chloride results in decreased superoxide dismutase activity], in Brain (PMID 18548748)
- Taurine inhibits the reaction [Arsenic Trioxide results in decreased synaptic vesicle localization], in Brain (PMID 23392890)
- [bisphenol F affects taurine metabolic process] which results in increased abundance of Taurine, in Liver (PMID 38685157)
- [Carbon Tetrachloride affects taurine metabolic process] which results in decreased abundance of Taurine, in Liver (PMID 36310519)
- [decabromodiphenyl ethane affects taurine metabolic process] which results in decreased abundance of Taurine, in Liver (PMID 35817173)
- [decabromodiphenyl ethane affects taurine metabolic process] which results in increased abundance of Taurine, in Liver (PMID 35817173)
- [Dextran Sulfate affects taurine metabolic process] which results in decreased abundance of Taurine, in Urine (PMID 37385329)
- [Dextran Sulfate affects taurine metabolic process] which results in decreased abundance of Taurine, in Colon (PMID 37385329)
- [Diquat affects taurine metabolic process] which results in decreased abundance of Taurine, in Kidney (PMID 36851058)
- [Glucose affects taurine metabolic process] which results in decreased abundance of Taurine, in Islets of Langerhans (PMID 40638403)
- [[Glucose co-treated with imeglimin] affects taurine metabolic process] which results in decreased abundance of Taurine, in Islets of Langerhans (PMID 40638403)
- Taurine inhibits the reaction [[Carbon Tetrachloride affects taurine metabolic process] which results in decreased abundance of Taurine], in Liver (PMID 36310519)
- Taurine inhibits the reaction [[[lead acetate results in increased abundance of Lead] which affects testosterone biosynthetic process] which results in decreased abundance of Testosterone], in Serum (PMID 36484981)
- Taurine inhibits the reaction [[[lead acetate results in increased abundance of Lead] which affects testosterone biosynthetic process] which results in decreased abundance of Testosterone], in Testis (PMID 36484981)
- [NR1H4 protein affects the susceptibility to Taurine] which affects triglyceride biosynthetic process, in Liver (PMID 32062620)
- [NR1H4 protein affects the susceptibility to Taurine] which affects triglyceride biosynthetic process, in Serum (PMID 32062620)
- [[NR1H4 protein affects the susceptibility to Taurine] which affects triglyceride biosynthetic process] which affects the abundance of Triglycerides, in Liver (PMID 32062620)
- [[NR1H4 protein affects the susceptibility to Taurine] which affects triglyceride biosynthetic process] which affects the abundance of Triglycerides, in Serum (PMID 32062620)
- Taurine inhibits the reaction [[Paraquat co-treated with Maneb] affects walking behavior] (PMID 29568078)
- [furan affects xenobiotic metabolic process] which results in increased abundance of Taurine, in Liver (PMID 32251705)
- rhodioloside inhibits the reaction [[furan affects xenobiotic metabolic process] which results in increased abundance of Taurine], in Liver (PMID 32251705)
